Pathway figure: Proposed pathway for formation of oxidative metabolites of lutein and zeaxanthin in human ocular tissues
Paper: Lutein, Zeaxanthin, and meso-Zeaxanthin: The Basic and Clinical Science Underlying Carotenoid-based Nutritional Interventions against Ocular Disease. Paul S. Bernstein, et al. Prog Retin Eye Res. ;50:34-66. PMC4698241, F6
Possible Homo sapiens genes, matched automatically to the figure's text: PLXNA3
